Organism: Homo sapiens

Steps in order:

1. Progesterone Activation Of CatSper
Inputs: P4 [extracellular region] + CatSper Channel [plasma membrane]
Outputs: Activated CatSper Channel [plasma membrane]
Steroid hormone progesterone released by cumulus cells surrounding the egg is a potent stimulator of human spermatozoa. It attracts spermatozoa towards the egg and helps them penetrate the egg's protective vestments. Progesterone induces Ca2+ influx into spermatozoa and triggers multiple Ca2+-dependent physiological responses essential for successful fertilization, such as sperm hyperactivation, acrosome reaction and chemotaxis towards the egg. Progesterone dramatically potentiates CatSper calcium transport activity, identifying CatSper as the progesterone receptor of sperm.
Where:
  P4 = progesterone
  CatSper Channel = complex of 3 CatSper Channel Protein, CatSper Channel Associated Protein
  CatSper Channel Protein = any of CATSPER1, CATSPER2, CATSPER3, CATSPER4
  CatSper Channel Associated Protein = any of CATSPERB, CATSPERD, CATSPERG
  Activated CatSper Channel = complex of 3 CatSper Channel Protein, CatSper Channel Associated Protein, P4
PMID: 21412339, 21412338
Next: step 2

2. CatSper Channel Mediated Calcium Transport
Inputs: Ca2+ [extracellular region]
Outputs: Ca2+ [cytosol]
Catalysed by: Activated CatSper Channel [plasma membrane], calcium ion transmembrane transporter activity (active unit: CatSper Channel)
CatSper (CATionic channel of SPERm), a pH regulated, principal flagellar calcium ion channel. CatSper is a core regulator of sperm tail calcium entry and sperm motility. All CatSper subunits are sperm specific proteins and are located in the principal piece of the sperm flagellum. The sperm specific CatSper channel controls the intracellular Ca(2+) concentration. Progesterone activates human CatSper, but not mouse, at low nanomolar concentrations by shifting the voltage dependency of the human CatSper channel into the physiological range. The pore of the CatSper channel is formed by four different CATSPER proteins (CATSPER 1, 2, 3, and -4) and all four are required for formation of the functional channel. In addition, three auxiliary subunits (CATSPERB, CATSPERG and CATSPERD) make this complex to be the one of the most sophisticated mammalian ion channels known. Only CATSPER1 is believed to be regulated by pH. The absence of any of the pore-forming CATSPER proteins, or gamma or beta auxiliary subunits- leads to disappearance of the whole CatSper channel. Syndromic male infertility (SMI) in association with CATSPER mutations is described in a number of human gene mutation studies. The absence of CatSper channel leads to male infertility both in mice and humans.
PMID: 17227845, 21412339, 11595941, 23530196, 20648059
Next: step 4, step 3

3. Slo3 Potassium Transport
Inputs: K+ [cytosol]
Outputs: K+ [extracellular region]
Catalysed by: Slo3 Channel [plasma membrane], potassium channel activity
Slo3 represents a new and unique type of potassium channel regulated by intracellular pH. Slo3 is sperm specific and controls membrane potential. Incapacitated murine spermatozoa hyperpolarize to approximately 60 mV during capacitation, an effect attributed to an increase in K+ permeability. KSper (potassium transport in sperm) is the dominant, if not the only, K+ selective channel in mouse epididymal spermatozoa.
Where:
  Slo3 Channel = complex of 3 KCNU1
PMID: 17460039, 9452476

4. Hv1 Mediated H+ Permeability
Inputs: H+ [cytoplasm]
Outputs: H+ [extracellular region]
Catalysed by: HV1 Channel [plasma membrane], voltage-gated monoatomic cation channel activity
Intracellular alkalinization is essential for the initiation of motility, capacitation, hyperactivation, and the acrosome reaction. Hv1 mediates the voltage-dependent proton permeability of excitable membranes. Hv1 is abundantly expressed in human sperm cells within the principal piece of the sperm flagellum, making it ideally positioned to activate pH-dependent proteins of the axoneme and thus to control sperm motility.
Where:
  HV1 Channel = complex of 2 HVCN1
PMID: 20144758

Members (9): CATSPER1, CATSPER2, CATSPER3, CATSPER4, CATSPERB, CATSPERD, CATSPERG, HVCN1, KCNU1

These steps make up the pathway: Sperm Motility And Taxes
Reactome R-HSA-1300642; GO: sperm-egg recognition (GO:0035036)

Parent pathway: Fertilization

A series of receptor signaling pathways potentially govern chemical communication between sperm and egg, chemotactically guiding incoming sperm towards the oocyte. Though several substances are confirmed as sperm chemoattractant, progesterone (P) seems to be the best chemoattractant candidate for human sperm. Ion channels control the sperm ability to fertilize the egg by regulating sperm maturation in the female reproductive tract and by triggering key sperm physiological responses required for successful fertilization such as hyperactivated motility, chemotaxis, and the acrosome reaction. CatSper, a pH regulated, calcium selective ion channel, potassium channel KSper (Slo3), and Hv1, the voltage gated proton channel are involved in regulation of sperm hyperactivated motility. While progesterone, secreted by ovulated cumulus oophorus, may act as a chemoattractant for sperm cells over the short distances, a major determinant of sperm guidance over long distances in the mammalian female reproductive tract is rheotaxis.
PMID: 18725941, 22017176, 23453951